4 reactions in ModelSEED biochemistry, ordered through shared intermediates.

1. H2O + NAD + IMP <=> NADH + H+ + XMP
  IMP:NAD+ oxidoreductase, rxn00834; EC 1.1.1.205
2. H2O + XMP <=> Phosphate + Xanthosine
  Xanthosine 5'-phosphate phosphohydrolase, rxn01961; EC 3.1.3.5; dG'0 -3.4 +/- 0.6 kcal/mol (eQuilibrator)
3. Phosphate + Xanthosine <=> XAN + Ribose 1-phosphate
  Xanthosine:orthophosphate ribosyltransferase, rxn01649; EC 2.4.2.-, 2.4.2.1; dG'0 2.6 +/- 0.0 kcal/mol (openTECR)
4. H2O + NAD + XAN <=> NADH + H+ + Urate
  xanthine:NAD+ oxidoreductase, rxn01522; EC 1.1.1.204, 1.17.1.4

These steps belong to the MetaCyc pathway inosine 5'-phosphate degradation.
Classes: Purine Nucleotide Degradation; Amine and Polyamine Biosynthesis; Nucleoside and Nucleotide Degradation; Degradation/Utilization/Assimilation
Contained in: ureide biosynthesis; purine nucleotides degradation II (aerobic)